Candidate Mus musculus genes, from OCR of the figure and alias matching: oh, Mag, Paf

Caption: Activity-based protein profiling (ABPP) identified KIAA1363 (part a) and monoacylglycerol (MAG) lipase (MAGL) (part b) as being increased in aggressive human cancer cells from multiple tumour types. Pharmacological and/or RNA interference ablation of KIAA1363 and MAGL coupled with metabolomic analysis revealed specific roles for KIAA1363 and MAGL in cancer metabolism. Disruption of KIAA1363 by the small-molecule inhibitor AS115 lowered monoalkylglycerol ether (MAGE), alkyl lysophosphatidic acid (alkyl LPA) and alkyl lysophosphatidyl choline (alkyl LPC) levels in cancer cells. Disruption of MAGL by the small-molecule inhibitor JZL184 raised MAG levels and reduced free fatty acid, lysophosphatidic acid (LPA) and prostaglandin E2 (PGE2) levels in cancer cells. Disruption of KIAA1363 and MAGL leads to impairments in cancer cell aggressiveness and tumour growth (part c). PAF, platelet-activating factor.
Paper: Activity-based protein profiling for biochemical pathway discovery in cancer. Daniel K. Nomura, et al. Nat Rev Cancer. ;10(9):630-638. PMC3021511, F2
Pathway figure: Activity-based protein profiling for biochemical pathway discovery in cancer
